Relations of Homo sapiens AKR1C3 in Comparative Toxicogenomics Database, through Pathway Commons (part 2 of 2)
This database curates links between chemicals and genes. Its gene-to-gene pairs are inferred by rule, often only because both genes are linked to the same chemical, so the cited papers may not show a direct effect.

AKR1C3 changes the state of NCOA3 [PMID 17157789, 17395694, 17872375, 17910454, 18997820, 19010312 and 11 more]; NCOA6 [PMID 19010312, 20036328, 23665804, 29389661, 32088792]; NCOR1 [PMID 16648561, 17157789, 17872375, 19010312, 19698761, 19858209 and 5 more]; NCOR2 [PMID 16648561, 19010312, 19698761, 20036328]; NDUFS3 [PMID 19010312, 20036328, 27156127]; NELFB [PMID 19010312, 20036328, 23665804, 29389661, 32088792]; NEMF [PMID 19010312, 20036328, 27156127]; NFE2L2 [PMID 21910479, 24866057, 29486183]; NFKB1 [PMID 9378980, 9973483, 10022265, 10614622, 11961005, 19010312 and 2 more]; NFKBIA [PMID 21347231, 21910479]; NFKBIB [PMID 19010312, 20036328, 29389661, 32088792]; NKD1 [PMID 17962382, 19010312, 20036328]; NMNAT1 [PMID 19010312, 20036328, 24771768]; NOS3 [PMID 19105596, 21910479]; NOTCH1 [PMID 19010312, 19838210, 20036328, 21910479, 25108166]; NR0B1 [PMID 19010312, 20036328, 29389661, 32088792]; NR0B2 [PMID 19010312, 20036328, 29389661, 32088792]; NR1H4 [PMID 15491415, 21187079, 21291553]; NR1I2 [PMID 14613717, 15650019, 16054614, 19010312, 20036328, 21291553 and 3 more]; NR1I3 [PMID 19010312, 20036328, 21768169]; NR3C1 [PMID 19010312, 20036328, 23183181]; NR3C2 [PMID 16263811, 17105867, 19010312, 20036328]; NRBF2 [PMID 19010312, 20036328, 29389661]; NRIP1 [PMID 19010312, 20036328, 22071320, 23383871, 23665804, 29389661 and 1 more]; NSD1 [PMID 19010312, 20036328, 29389661, 32088792].
AKR1C3 changes the state of NTPCR [PMID 19010312, 20036328, 27156127]; P2RX4 [PMID 19010312, 20036328, 27156127]; PABPN1 [PMID 19010312, 20036328, 27156127]; PAK6 [PMID 19010312, 20036328, 29389661, 32088792]; PAPSS1 [PMID 19010312, 20036328, 27156127]; PARP1 [PMID 14505808, 15228596, 15843042, 15876423, 18977016, 19010312 and 17 more]; PCK1 [PMID 19010312, 20036328, 21768169]; PDGFA [PMID 15866426, 19010312, 20036328]; PDGFB [PMID 15866426, 19010312, 20036328]; PDK3 [PMID 19010312, 20036328, 27156127]; PELP1 [PMID 15466214, 19010312, 20036328, 23665804, 29389661, 32088792]; PGAM4 [PMID 19010312, 20036328, 27156127]; PGR [PMID 7414049, 8812239, 16263811, 19010312, 20036328, 25752796]; PHB1 [PMID 18487222, 19010312]; PHB2 [PMID 18997820, 19010312, 20036328]; PIAS1 [PMID 15666801, 19010312, 20036328]; PIK3C3 [PMID 20525898, 21910479]; PLAT [PMID 3119194, 19010312, 20036328]; PLEKHG3 [PMID 19010312, 20036328, 27156127]; PNRC1 [PMID 19010312, 20036328, 29389661, 32088792]; PNRC2 [PMID 19010312, 20036328, 23665804]; POLR2A [PMID 19010312, 20036328, 25725483, 27182052]; POU5F1 [PMID 19010312, 20036328, 22132214, 27551335]; PPARA [PMID 11779144, 19010312, 20036328, 21187079, 29134746]; PPARG [PMID 11343236, 12065618, 12595494, 15491415, 17215434, 20036328].
AKR1C3 changes the state of PPARGC1A [PMID 19010312, 20036328, 29389661, 32088792]; PPARGC1B [PMID 19010312, 20036328, 29389661]; PPRC1 [PMID 19010312, 20036328, 23665804, 29389661, 32088792]; PRAME [PMID 19010312, 20036328, 23665804, 29389661, 32088792]; PRKCE [PMID 19010312, 20036328, 31614463]; PRL [PMID 3141044, 9112368, 10652244, 12030773, 15811834, 15950373 and 13 more]; PROX1 [PMID 19010312, 20036328, 29389661, 32088792]; PSME3 [PMID 19010312, 20036328, 27156127]; PTGDR [PMID 9579725, 20036328, 27636113]; PTGER2 [PMID 20036328, 27636113]; PTGS2 [PMID 17872375, 19010312, 20036328]; PTHLH [PMID 9790998, 19010312, 20036328]; PTK2 [PMID 9175767, 9860891, 10733934, 11181820, 11329530, 11335189 and 111 more]; PUF60 [PMID 19010312, 20036328, 27156127]; RABEP1 [PMID 19010312, 20036328, 27156127]; RB1 [PMID 19010312, 20036328, 28880708]; RBBP7 [PMID 19010312, 20036328, 27156127]; RBL2 [PMID 19010312, 20036328, 29389661]; RCOR1 [PMID 19010312, 20036328, 24771768]; RELA [PMID 9378980, 9973483, 10022265, 10614622, 11961005, 19010312 and 4 more]; RFFL [PMID 19010312, 20036328, 27156127]; RORA [PMID 19010312, 20036328, 21359227]; RXRA [PMID 11779144, 21187079]; SCAND1 [PMID 19010312, 20036328, 32088792]; SCGB2A1 [PMID 16020486, 19010312].
AKR1C3 changes the state of SELE [PMID 21910479, 28214884]; SEMG1 [PMID 19010312, 20036328, 27156127]; SERPINB9 [PMID 14617632, 19010312, 20036328]; SERPINE1 [PMID 11681624, 19442656, 21910479]; SF1 [PMID 19010312, 20036328, 27156127]; SHBG [PMID 15081833, 15556074, 16263811, 18725242, 19010312, 20036328 and 1 more]; SHC1 [PMID 16024245, 19010312, 20036328, 23094148]; SIN3A [PMID 19010312, 19620290, 20036328]; SIRT1 [PMID 19010312, 20036328, 21910479, 24771768, 25512378]; SIRT2 [PMID 19010312, 20036328, 24771768]; SLC25A1 [PMID 19010312, 20036328, 27156127]; SLC30A9 [PMID 19010312, 20036328, 23665804, 29389661]; SLC39A9 [PMID 16263811, 19010312, 20036328, 31152826]; SMARCA2 [PMID 18487222, 19010312]; SMARCA4 [PMID 18487222, 19010312]; SMC4 [PMID 19010312, 20036328, 27156127]; SMPDL3B [PMID 19010312, 20036328, 27156127]; SMYD1 [PMID 19010312, 20036328, 27156127]; SNRPF [PMID 19010312, 20036328, 27156127]; SOCS3 [PMID 16055089, 19010312, 20036328]; SOD1 [PMID 15096637, 15620721, 21910479, 31162603]; SORBS1 [PMID 19010312, 20036328, 27156127]; SP1 [PMID 16675542, 17088408, 19010312, 19105596, 20036328, 21910479 and 1 more]; SPAG1 [PMID 19010312, 20036328, 27156127]; SPATA13 [PMID 17962382, 19010312, 20036328].
AKR1C3 changes the state of SPP1 [PMID 21910479, 33491125]; SPTB [PMID 19010312, 20036328, 27156127]; SRA1 [PMID 19010312, 20036328, 34499926]; SRC [PMID 15466214, 19010312, 20036328, 31468104]; SREBF2 [PMID 18032389, 21910479]; SRPRB [PMID 19010312, 20036328, 27156127]; STUB1 [PMID 16037132, 19010312, 20036328]; SULT1E1 [PMID 19010312, 20036328, 23959441]; TFF1 [PMID 8168101, 14617632, 16972788, 17157789, 17872378, 19010312 and 11 more]; TFF2 [PMID 19010312, 20036328, 20696891]; TGFB1 [PMID 16403803, 19010312, 19268487, 19442656, 20036328, 21910479]; TGFB1I1 [PMID 19010312, 20036328, 29389661]; THEM6 [PMID 19010312, 20036328, 27156127]; THRAP3 [PMID 19010312, 20036328, 27156127]; THRB [PMID 19010312, 33049310]; TMEM121B [PMID 17962382, 19010312, 20036328, 20404318]; TMEM205 [PMID 19010312, 20036328, 27156127]; TMPRSS2 [PMID 19010312, 22258452]; TNF [PMID 7539275, 11726202, 15866426, 16263811, 19010312, 19926933 and 7 more]; TNFRSF1A [PMID 15550384, 21910479, 33491125]; TNFSF13B [PMID 21910479, 33491125]; TOMM70 [PMID 19010312, 20036328, 27156127]; TP53 [PMID 15242773, 19010312, 20036328, 21552291, 21910479, 22113133]; TRAF6 [PMID 16263811, 16354686, 19010312, 20036328, 21910479, 29625166]; TRERF1 [PMID 19010312, 20036328, 29389661].
AKR1C3 changes the state of TRIM2 [PMID 19010312, 20036328, 27156127]; TRIM24 [PMID 19010312, 20036328, 32088792]; TRIP4 [PMID 19010312, 20036328, 32088792]; TRRAP [PMID 19010312, 20036328, 23665804, 32088792]; TSC22D3 [PMID 19010312, 20036328, 23183181]; TSFM [PMID 19010312, 20036328, 27156127]; TSKU [PMID 19010312, 20036328, 22071320]; TTF1 [PMID 19010312, 19698761, 20036328]; TUBB2A [PMID 19010312, 20036328, 27156127]; TXNRD1 [PMID 19010312, 20036328, 23665804, 29389661, 32088792]; UBE2I [PMID 15666801, 19010312, 20036328]; UBE3A [PMID 19010312, 20036328, 23665804, 29389661]; VCAM1 [PMID 21910479, 28214884]; VDAC1 [PMID 20937774, 21910479, 28343033]; VDAC2 [PMID 21910479, 29229420]; VDR [PMID 17088408, 19010312, 20036328]; VEGFA [PMID 17289903, 18252963, 19010312, 19828145, 19910455, 20036328 and 2 more]; VIM [PMID 19010312, 20036328, 27156127]; WIPI1 [PMID 19010312, 20036328, 29389661, 32088792]; WWC1 [PMID 19010312, 20036328, 31614463]; XBP1 [PMID 19010312, 20036328, 20068169, 21910479, 23885834, 25721606]; ZNHIT3 [PMID 19010312, 20036328, 29389661, 32088792].
AKR1C3 controls consumption of (E)-4-oxonon-2-enal [PMID 28025170]; 1,8-Dinitropyrene; 1-nitropyrene; 17beta-hydroxy-5alpha-androstan-3-one [PMID 7650035, 14672942]; 3-Nitrobenzanthrone [PMID 30406992]; 9,10-phenanthroquinone [PMID 17950253, 19442656, 21851338, 21910479, 23261716, 29108775]; 9-cis-retinal [PMID 21851338]; Benzo[a]pyrene-7,8-diol [PMID 21910479]; Clofop [PMID 27599626]; all-trans-retinal [PMID 9705317, 11245473, 12036956, 12226107, 12680773, 18039331 and 5 more]; androgen [PMID 19010312, 20036328]; androst-4-ene-3,17-dione [PMID 17950253, 19010312, 19336506, 20036328]; benzo[a]pyrene-7,8-dione [PMID 21910479]; cyclopentanol [PMID 23261716]; cyclopentanone [PMID 23261716]; daunorubicin [PMID 20837989, 32588086, 33025066, 35972551]; diquat [PMID 19442656]; doxorubicin [PMID 18635746, 20837989]; estrone [PMID 19010312, 20036328]; farnesal [PMID 21187079]; farnesol; hydroxy steroid [PMID 14672942]; menadione [PMID 21910479]; naphthalenes [PMID 21910479]; oxcarbazepine [PMID 25063510].
AKR1C3 controls consumption of paraquat [PMID 19442656]; progesterone [PMID 19010312, 20036328, 25463305]; prostaglandin D2 [PMID 3862115, 15047184, 19010312, 19997560, 20036328].
AKR1C3 controls production of (20S)-20-hydroxypregn-4-en-3-one [PMID 19010312, 20036328, 25463305]; 1-Aminopyrene [PMID 36399404]; 13-dihydrodaunorubicin [PMID 32588086, 33025066, 35972551]; 17beta-estradiol [PMID 19010312, 20036328]; 17beta-hydroxy-5alpha-androstan-3-one [PMID 19010312]; 3alpha-hydroxy-5beta-pregnan-20-one [PMID 25463305]; 5alpha-Pregnan-20alpha-ol-3-one [PMID 25463305]; 5alpha-pregnane-3,20-dione [PMID 25463305]; dioxygen [PMID 21910479]; farnesoic acid; farnesol [PMID 21187079]; geranylgeraniol [PMID 21187079]; hydrogen peroxide [PMID 21910479]; hydroxy steroid [PMID 14672942]; prostaglandin F2alpha [PMID 10622721, 14979715, 16475787, 20036328]; prostaglandin J2 [PMID 20036328]; superoxide [PMID 19442656, 21910479]; testosterone [PMID 16263811, 19010312, 19336506, 20036328].
AKR1C3 has its expression controlled by INS [PMID 28628672]; NOG [PMID 27188386]; SOD2.
AKR1C3 has its state changed by ABCC1 [PMID 12018890, 23052202, 26598702]; ALDH1A1 [PMID 27793605, 32588086]; ALDH1A2 [PMID 10862743, 12547725, 16166285, 16368932, 16818722, 16982809 and 4 more]; ALDH1A3 [PMID 16207763, 16836633, 17473173, 17526768, 18831967, 21138835 and 1 more]; AQP9 [PMID 15336539, 16968895, 19100828, 23563754, 25953102, 26598702]; CSF3 [PMID 22940758, 26598702]; CYP26A1 [PMID 18059332, 32588086]; CYP26B1 [PMID 29379198, 32588086]; FLOT1 [PMID 22669515, 25895662]; FLOT2 [PMID 22669515, 25895662]; HCAR2 [PMID 16386710, 32588086]; HCAR3 [PMID 16386710, 32588086]; HMOX1 [PMID 21660147, 32588086]; PPARG [PMID 32588086]; PTGDS [PMID 16386710, 32588086]; PTGS1 [PMID 16386710, 32588086]; RDH10 [PMID 16982809, 32588086]; SDR16C5 [PMID 27793605, 32588086]; SLC22A6 [PMID 12388633, 14996743]; SLC22A9 [PMID 12388633, 14996743]; SLC2A1 [PMID 17064664, 26598702].
AKR1C3 is affected by (-)-epigallocatechin 3-gallate [PMID 22079256]; (S)-naringenin [PMID 19007764]; 1,10-phenanthroline [PMID 12604236]; 1-chloro-2,4-dinitrobenzene [PMID 20566472]; 17beta-estradiol [PMID 19619570, 23019147, 31614463]; 18alpha-glycyrrhetinic acid [PMID 11165023, 12604236]; 2,3,7,8-tetrachlorodibenzodioxine [PMID 19619570, 21215274]; 2-amino-14,16-dimethyloctadecan-3-ol [PMID 32044396]; 2-hydroxyethyl methacrylate [PMID 30497689]; 3,3',5-triiodo-L-thyronine [PMID 15507505]; 3,4-dichloroaniline [PMID 24172598]; 3-isobutyl-1-methyl-7H-xanthine [PMID 28628672]; 4-hydroxybenzoic acid [PMID 27163852]; 4-hydroxynon-2-enal [PMID 22964423, 30849339]; 5-fluorouracil [PMID 16584549]; 7-hydroxyflavone [PMID 19007764]; 9,10-phenanthroquinone [PMID 29108775]; Aloe emodin [PMID 35065925]; Arsenic [PMID 32525701, 36861143]; Arsenic Trioxide [PMID 19128835, 21461292, 26598702, 26705709]; BKM120 [PMID 30703376]; Bandrowski's base [PMID 20566472]; Bisphenol B [PMID 34186270]; Bromazepam [PMID 11995921]; CGP 52608 [PMID 28238834].
AKR1C3 is affected by Copper [PMID 20971185]; Dasatinib [PMID 20579391]; Frangulin A [PMID 35065925]; Frangulin B [PMID 35065925]; Gold [PMID 29705079]; Isoxanthohumol [PMID 35065925]; LY294002 [PMID 21787718]; Lactic Acid [PMID 20566472]; Medazepam [PMID 11995921, 12604236]; N-acetyl-L-cysteine [PMID 18829485, 21787718]; N-benzyloxycarbonyl-L-leucyl-L-leucyl-L-leucinal [PMID 21215737, 23165153]; NADP [PMID 14672942, 23261716]; Zinc deficiency [PMID 22171008]; acetylsalicylic acid [PMID 19010312]; acrolein [PMID 32699268]; all-trans-retinoic acid [PMID 23724009, 32588086, 33167477]; alpha-hexylcinnamaldehyde [PMID 20566472]; alpha-pinene [PMID 32699268]; antimonite [PMID 32076005]; arsenite(3-) [PMID 32076005]; avobenzone [PMID 31016361]; benzbromarone [PMID 12604236]; benzo[a]pyrene [PMID 17612574, 20106945, 21632981, 22316170, 26238291, 30439556 and 1 more]; benzo[e]pyrene [PMID 30157460]; benzoic acid [PMID 20566472].
AKR1C3 is affected by beta-naphthoflavone [PMID 19737606, 32151702]; bexarotene [PMID 17178900]; bisphenol A [PMID 30903817, 31601247]; bisphenol F [PMID 34186270]; bortezomib [PMID 21215737]; butan-1-ol [PMID 29432896]; butyric acid [PMID 30439556]; cadmium atom [PMID 21120746, 29741670, 31738976, 35301059]; carbamazepine [PMID 25979313]; cinnamyl alcohol [PMID 20566472]; cisplatin [PMID 23165153, 27392435]; cloxazolam [PMID 11995921, 12604236]; cobalt dichloride [PMID 17553155]; colforsin daropate hydrochloride [PMID 28235592]; coniferyl aldehyde [PMID 26275128]; copper(II) sulfate [PMID 19549813]; crotonaldehyde [PMID 20471460]; cycloheximide [PMID 21787718]; cyclosporin A [PMID 25562108, 33631201]; deguelin [PMID 33512557]; desogestrel [PMID 21182831]; dexamethasone [PMID 25047013, 28628672]; diazepam [PMID 11995921, 12604236]; dibenzo[a,l]pyrene [PMID 17612574]; dicrotophos [PMID 28302478].
AKR1C3 is affected by dipotassium bis[mu-tartrato(4-)]diantimonate(2-) trihydrate [PMID 28713220]; disulfiram [PMID 20566472]; diuron [PMID 24172598]; dorsomorphin [PMID 27188386]; doxorubicin [PMID 29803840]; dutasteride [PMID 16806904]; dydrogesterone [PMID 21182831, 23183084]; emodin [PMID 35065925]; enasidenib [PMID 35972551]; estazolam [PMID 11995921]; ethanol [PMID 29432896]; ethylparaben [PMID 37690743]; eugenol [PMID 20566472]; fenamic acid [PMID 19010312]; flufenamic acid [PMID 12604236, 14672942, 19007764, 19442656, 23933386]; flunitrazepam [PMID 11995921]; flurbiprofen [PMID 19010312, 21187079]; formaldehyde [PMID 23649840, 28937961]; gliclazide [PMID 26362498]; glimepiride [PMID 26362498]; glipizide [PMID 26362498]; glyburide [PMID 26362498]; glycidyl methacrylate [PMID 36641056]; hexane [PMID 20566472]; hexestrol [PMID 12604236].
AKR1C3 is affected by hydrogen peroxide [PMID 22964423]; ibuprofen [PMID 19010312]; indometacin [PMID 12604236, 17950253, 19007764, 19010312, 19442656, 28628672]; isoeugenol [PMID 20566472]; ivermectin [PMID 32959892]; levonorgestrel [PMID 21182831]; lithocholic acid [PMID 12604236, 21851338]; meclofenamic acid [PMID 19010312, 26362498, 27163852, 37666442]; medroxyprogesterone acetate [PMID 12604236, 19997560, 21182831, 23261716]; mefenamic acid [PMID 19010312]; mercury dibromide [PMID 26272509, 27188386]; methapyrilene [PMID 30157460]; methyl salicylate [PMID 20566472]; methylglyoxal [PMID 25451587]; methylmercury chloride [PMID 28001369]; midostaurin [PMID 33025066]; naproxen [PMID 19010312]; nickel atom [PMID 23195993]; nickel sulfate [PMID 20566472]; nitrazepam [PMID 11995921]; norethisterone [PMID 21182831]; ochratoxin A [PMID 19287073, 32905824]; octyl gallate [PMID 27163852]; oxidopamine [PMID 33486071]; ozone [PMID 32699268].
AKR1C3 is affected by p-chloromercuribenzoic acid [PMID 26272509, 27188386]; paracetamol [PMID 21420995]; phenethyl caffeate [PMID 27163852]; phenobarbital [PMID 35881160]; phenolphthalein [PMID 12604236, 23933386]; phenylmercury acetate [PMID 26272509, 27188386]; picoxystrobin [PMID 33512557]; polychlorobiphenyl [PMID 21334430]; potassium chromate [PMID 22079256]; progesterone [PMID 23183084]; propan-2-ol [PMID 20566472]; quercetin [PMID 16023337, 19007764]; ruthenium molecular entity [PMID 25446855]; salicylic acid [PMID 19010312]; silibinin [PMID 19007764]; silicon dioxide [PMID 25351596, 25895662]; simvastatin [PMID 18192897]; sodium arsenite [PMID 12727804, 19696165, 20886546, 22714537, 23876855, 28595984 and 2 more]; sodium dodecyl sulfate [PMID 20566472, 31734321]; sulforaphane [PMID 24383545, 31746589]; sulindac [PMID 19010312]; testosterone enanthate [PMID 17440010]; tetraphene [PMID 22236718]; tolfenamic acid [PMID 21187079, 23165153]; trichostatin A [PMID 24935251, 26705709].
AKR1C3 is affected by triclosan [PMID 30510588]; umbelliferone [PMID 22964423, 28263721]; uranium atom [PMID 15672453]; urethane [PMID 28818685]; ursodeoxycholic acid [PMID 12604236]; valproic acid [PMID 23179753, 24383497, 24935251, 25192806, 25979313, 26272509 and 4 more]; volatile organic compound [PMID 32699268]; vorinostat [PMID 18769122]; zomepirac [PMID 19010312].
AKR1C3 is in a complex with RORA.